Reaction: alpha-L-fucopyranose 1-epimerase
KEGG reaction R10764

[Equation]
alpha-L-Fucopyranose <=> beta-L-Fucopyranose

[Compounds]
- alpha-L-Fucopyranose (C20835, C6H12O5)
- beta-L-Fucopyranose (C20836, C6H12O5)

[Substrate-product pairs]
- alpha-L-Fucopyranose / beta-L-Fucopyranose (RC00563)

[Enzymes]
- L-fucose mutarotase (EC 5.1.3.29)

[Orthologs]
- L-fucose mutarotase (fucU, FUOM, K02431): human FUOM; E. coli fucU
